Contributions of PCAF‐induced acetylation to the development of liver injury and mediators of inflammation
PCAF fine‐tunes hepatic metabolic syndrome, inflammatory disease, and cancer. Tongxin Wang, et al. J Cell Mol Med. 2018 Dec;22(12):5787-5800. PMC6237576, F3

Potential contributions of PCAF‐induced acetylation to the development of liver injury and mediators of inflammation. A, Oxidative stress increases the level of PCAF; acetylation of TyrRS by PCAF promote the nuclear translocation of TyrRS, which may cause hepatocellular DNA damage under oxidative stress; (B) PCAF is recruited by KLF10 to the FOXP3 transcriptional regulatory regions that are critical for the induction of this gene which will amplify the chronic liver damage; (C) The EMT and MET events which are involved in liver fibrosis occurrence are regulated by PCAF acetylation on ZEB1; (D) As a target for miR‐181a/b, PCAF down‐regulation by TNF‐α provides negative feedback regulation to inflammatory reactions in liver epithelial cells responses, a process that may be relevant to the epigenetic fine‐tuning of epithelial inflammatory processes in general; (E) HMGB1 is acetylated by PCAF, this modification is associated with nonclassical vesicle‐mediated pathway which is an inflammatory response to liver injury. TyrRS, Tyrosyl‐tRNA synthetase; KLF10, transforming growth factorβ (TGFβ)‐inducible Kruppel‐like factor; FoxP3, forkhead box P3; Tregs, CD4+ ‐T cell; APC, antigen‐presenting cell; ZEB1, zinc finger E‐box‐binding homeobox 1, HMGB1, Serum high‐mobility group box 1; EMT, epithelial‐mesenchymal transition; MET, mesenchymal‐epithelial transition

Candidate Homo sapiens genes, from OCR of the figure and alias matching: SIRT1, E2F1, KLF10, FOXP3, APC
